Selenocysteinyl-tRNA(Sec) biosynthesis in Rhizobium meliloti (strain 1021) (Ensifer meliloti) (Sinorhizobium meliloti)

Class: Aminoacyl-tRNA biosynthesis

Sub-pathway: L-seryl-tRNA(Sec) from L-serine and tRNA(Sec)
Step 1 of 1: Serine--tRNA ligase, gene serS (R01532), UniProt Q92Q22, EC 6.1.1.11
  tRNA(Ser) + L-serine + ATP = L-seryl-tRNA(Ser) + AMP + diphosphate + H(+) [RHEA:12292]
  tRNA(Sec) + L-serine + ATP = L-seryl-tRNA(Sec) + AMP + diphosphate + H(+) [RHEA:42580]
  Location: Cytoplasm
  Function: Catalyzes the attachment of serine to tRNA(Ser). Is also able to aminoacylate tRNA(Sec) with serine, to form the misacylated tRNA L-seryl-tRNA(Sec), which will be further converted into selenocysteinyl-tRNA(Sec).
  Evidence for the pathway: by sequence model

Sub-pathway: selenocysteinyl-tRNA(Sec) from L-seryl-tRNA(Sec) (bacterial route)
Step 1 of 1: L-seryl-tRNA(Sec) selenium transferase, gene selA (RA0005), UniProt P58226, EC 2.9.1.1
  L-seryl-tRNA(Sec) + selenophosphate + H(+) = L-selenocysteinyl-tRNA(Sec) + phosphate [RHEA:22728]
  Cofactors: pyridoxal 5'-phosphate
  Location: Cytoplasm
  Evidence for the pathway: by sequence model
